Organism: Bacteroides thetaiotaomicron (strain ATCC 29148 / DSM 2079 / JCM 5827 / CCUG 10774 / NCTC 10582 / VPI-5482 / E50)

Sub-pathway: GMP from XMP (L-Gln route)
Step 1 of 1: GMP synthase [glutamine-hydrolyzing] 1, gene guaA1 (BT_4265), UniProt Q89ZV6, EC 6.3.5.2
  XMP + L-glutamine + ATP + H2O = GMP + L-glutamate + AMP + diphosphate + 2 H(+) [RHEA:11680]
Step 1 of 1: Putative GMP synthase [glutamine-hydrolyzing] 2, gene guaA2 (BT_2419), UniProt Q8A525, EC 6.3.5.2
  XMP + L-glutamine + ATP + H2O = GMP + L-glutamate + AMP + diphosphate + 2 H(+) [RHEA:11680]

Pathway: GMP biosynthesis (purine metabolism) in Bacteroides thetaiotaomicron (strain ATCC 29148 / DSM 2079 / JCM 5827 / CCUG 10774 / NCTC 10582 / VPI-5482 / E50).
